# WIPF2
Organism: Homo sapiens
Identifier: Q8TF74
Protein name: WAS/WASL-interacting protein family member 2

Regulation collected from pathway and interaction resources:
AR (Androgen receptor) regulates transcription of WIPF2 [HTRIdb; PMID 20610535]
Binding partners, no direction known: GRB2 [HINT, IntAct, Lit-BM-17, SPIKE; PMID 21706016, 33961781, 20936779, 21988832]; SORBS3 [HuRI, IntAct; PMID 32296183]; WAS [ELM, HPRD, LMPID, Lit-BM-17; PMID 12213210, 15265696, 16055720, 21988832]; WASL [HINT, HPRD, HuRI, IntAct; PMID 33961781, 35271311, 16055720, 23414517, 32296183]; WWOX [DOMINO, SPIKE; PMID 16055720]

Intercellular roles and location: intracellular